ATP15 (SGD:S000006192)
Organism: Saccharomyces cerevisiae S288C
Type: Gene Ontology causal activity model

Annotated activities:
- ATP15 acts in proton motive force-driven ATP synthesis [direct assay: PMID 20691145]
Other statements:
- ATP15 (contributes to ATP hydrolysis activity) [direct assay: PMID 15294286]
- ATP15 (contributes to proton-transporting ATP synthase activity, rotational mechanism) [mutant phenotype: PMID 8416924]
- ATP15 (located in mitochondrion) [high throughput direct assay: PMID 16823961]
- ATP15 (part of proton-transporting ATP synthase complex) [direct assay: PMID 15294286]
- ATP15 (part of proton-transporting ATP synthase complex) [direct assay: PMID 17082766]